Organism: Homo sapiens

Receptors in cell-cell communication lists:
LRP2 (Low-density lipoprotein receptor-related protein 2): listed by CellTalkDB, ConnectomeDB2025, EMBRACE (via LIANA), LIANA consensus, LRdb, NicheNet v2, OmniPath ligrecextra, Ramilowski 2015, iTALK; inferred from the human pair; putative; PMID 8710919
CNR1 (Cannabinoid receptor 1): listed by CellTalkDB, EMBRACE (via LIANA), LIANA consensus, LRdb, NicheNet v2, OmniPath ligrecextra, Ramilowski 2015, iTALK; putative; PMID 32196115
CD320 (CD320 antigen): listed by ConnectomeDB2025; PMID 27411955

Ligand: TCN2
Protein name: Transcobalamin-2